Zinc fingers MYM-type
Organism: Homo sapiens
Source: HGNC, mainclass

Members (7):
- SOBP, ZMYM1, ZMYM2, ZMYM3, ZMYM4, ZMYM5, ZMYM6